trimethylsulfonium---tetrahydrofolate N-methyltransferase
EC 2.1.1.19
Class: Transferases > Transferring one-carbon groups > Methyltransferases
Systematic name: trimethylsulfonium:tetrahydrofolate N-methyltransferase
Also called: trimethylsulfonium-tetrahydrofolate methyltransferase

Reaction
* trimethylsulfonium + tetrahydrofolate = dimethylsulfide + 5-methyltetrahydrofolate

Reactions in KEGG
* Trimethylsulfonium + Tetrahydrofolate <=> Dimethyl sulfide + 5-Methyltetrahydrofolate (R02573)

Substrates
* trimethylsulfonium; tetrahydrofolate

Products
* dimethylsulfide; 5-methyltetrahydrofolate

Pathways
* One carbon pool by folate (map00670)

History
* EC 2.1.1.19 created 1972

References
* Wagner C et al. Preparation and properties of trimethylsulfonium-tetrahydrofolate methyltransferase. J Biol Chem 242:1287-93 (1967) PMID:6023571
